microRNA: hsa-miR-4425
Species: Homo sapiens
Database: DIANA-TarBase

Experimentally supported targets (34):
- ADAM10 (ADAM metallopeptidase domain 10)
- AEN (apoptosis enhancing nuclease)
- CCNI2 (cyclin I family member 2)
- CCNT1 (cyclin T1)
- DDX5 (DEAD-box helicase 5)
- ELAVL1 (ELAV like RNA binding protein 1)
- ELL (elongation factor for RNA polymerase II)
- FBXO33 (F-box protein 33)
- FNDC3A (fibronectin type III domain containing 3A)
- GANAB (glucosidase II alpha subunit)
- HNRNPF (heterogeneous nuclear ribonucleoprotein F)
- KIF5B (kinesin family member 5B)
- LYN (LYN proto-oncogene, Src family tyrosine kinase)
- MAML2 (mastermind like transcriptional coactivator 2)
- MEX3C (mex-3 RNA binding family member C)
- MTOR (mechanistic target of rapamycin kinase)
- NFAT5 (nuclear factor of activated T cells 5)
- PALM2AKAP2 (PALM2 and AKAP2 fusion)
- PPM1D (protein phosphatase, Mg2+/Mn2+ dependent 1D)
- PPP1R15B (protein phosphatase 1 regulatory subunit 15B)
- RAB18 (RAB18, member RAS oncogene family)
- RPS6KA1 (ribosomal protein S6 kinase A1)
- S1PR1 (sphingosine-1-phosphate receptor 1)
- SIPA1L1 (signal induced proliferation associated 1 like 1)
- SPEN (spen family transcriptional repressor)
- TBL1XR1 (TBL1X/Y related 1)
- TET3 (tet methylcytosine dioxygenase 3)
- TNRC6B (trinucleotide repeat containing adaptor 6B)
- TPP2 (tripeptidyl peptidase 2)
- TPR (translocated promoter region, nuclear basket protein)
- ZBTB18 (zinc finger and BTB domain containing 18)
- ZC3H11A (zinc finger CCCH-type containing 11A)
- ZNF117 (zinc finger protein 117)
- ZNF318 (zinc finger protein 318)
